A KEGG ortholog group

Reactions catalysed:
Roquefortine C + 2 [Reduced NADPH---hemoprotein reductase] + 2 Oxygen <=> Glandicoline A + 2 [Oxidized NADPH---hemoprotein reductase] + 3 H2O (R12441)
Roquefortine C + [Reduced NADPH---hemoprotein reductase] + Oxygen <=> N1-Hydroxy-roquefortine C + [Oxidized NADPH---hemoprotein reductase] + H2O (R12444)
N1-Hydroxy-roquefortine C + [Reduced NADPH---hemoprotein reductase] + Oxygen <=> Roquefortine L + [Oxidized NADPH---hemoprotein reductase] + 2 H2O (R12445)

Pathways:
Staurosporine biosynthesis (map00404)
Biosynthesis of secondary metabolites (map01110)

This ortholog is mycotoxins biosynthesis FAD-dependent monooxygenase.
KEGG ortholog K23890
Symbol: ROQM
EC: 1.14.14.-

Cross-references:
COG: COG0654

References:
Ali H et al. A branched biosynthetic pathway is involved in production of roquefortine and related compounds in Penicillium chrysogenum. PLoS One 8:e65328 (2013) doi:10.1371/journal.pone.0065328
Ries MI et al. Novel key metabolites reveal further branching of the roquefortine/meleagrin biosynthetic pathway. J Biol Chem 288:37289-95 (2013) doi:10.1074/jbc.M113.512665
